Aspartyl-tRNA synthetase (aspS, PA0963); also called Aspartate--tRNA ligase, AspRS

Organism: Pseudomonas aeruginosa PAO1
Location: Cytoplasm
General function: Involved in nucleotide binding
Specific function: ATP + L-aspartate + tRNA(Asp) = AMP + diphosphate + L-aspartyl-tRNA(Asp)

Reactions:
L-Aspartic acid + Adenosine triphosphate + tRNA(Asp) <=> Adenosine monophosphate + L-Aspartyl-tRNA(Asp) + Pyrophosphate
L-Aspartic acid + Adenosine triphosphate + Hydrogen ion + tRNA(Asp) => Pyrophosphate + Adenosine monophosphate + L-aspartyl-tRNA(Asp)
tRNAasp + L-aspartate + ATP + H+ => L-aspartyl-tRNAasp + AMP + diphosphate

Metabolites:
Adenosine monophosphate; Adenosine triphosphate; Hydrogen ion; L-Aspartic acid; Pyrophosphate

Gene Ontology:
Component: cell part; cytoplasm; intracellular part
Function: adenyl nucleotide binding; adenyl ribonucleotide binding; aminoacyl-tRNA ligase activity; aspartate-tRNA ligase activity; ATP binding; binding; catalytic activity; ligase activity; ligase activity, forming aminoacyl-tRNA and related compounds; ligase activity, forming carbon-oxygen bonds; nucleic acid binding; nucleoside binding; nucleotide binding; purine nucleoside binding
Process: aspartyl-tRNA aminoacylation; biosynthetic process; cellular macromolecule biosynthetic process; cellular macromolecule metabolic process; macromolecule biosynthetic process; macromolecule metabolic process; metabolic process; ncRNA metabolic process; RNA metabolic process; translation; tRNA aminoacylation; tRNA aminoacylation for protein translation; tRNA metabolic process